Reaction catalysed:
- Mg-protoporphyrin IX 13-monomethyl ester + 3 S-adenosyl-L-methionine + H2O = 3,8-divinyl protochlorophyllide a + 3 5'-deoxyadenosine + 3 L-methionine + 4 H(+)
Rhea reactions: Mg-protoporphyrin IX 13-monomethyl ester + 3 S-adenosyl-L-methionine + H2O = 3,8-divinyl protochlorophyllide a + 3 5'-deoxyadenosine + 3 L-methionine + 4 H(+) (RHEA:49096)
Cofactors recorded on its proteins: [4Fe-4S] cluster (4), adenosylcob(III)alamin (4)
Pathways recorded on its proteins:
- Porphyrin-containing compound metabolism; bacteriochlorophyll biosynthesis (light-independent) (4)

Swiss-Prot proteins (4 in 4 organisms):
- Cereibacter sphaeroides (strain ATCC 17023 / DSM 158 / JCM 6121 / CCUG 31486 / LMG 2827 / NBRC 12203 / NCIMB 8253 / ATH 2.4.1.) (Rhodobacter sphaeroides): bchE (Q9RFD3)
- Rhodobacter capsulatus (strain ATCC BAA-309 / NBRC 16581 / SB1003): bchE (P26168)
- Rubrivivax gelatinosus (Rhodocyclus gelatinosus) (Rhodopseudomonas gelatinosa): bchE (Q7X2C7)
- Synechocystis sp. (strain ATCC 27184 / PCC 6803 / Kazusa): bchE (Q55373)

This is EC 1.21.98.3, anaerobic magnesium-protoporphyrin IX monomethyl ester cyclase.
Other names: MPE cyclase
Class: Oxidoreductases (EC 1.-.-.-) > Catalyzing the reaction X-H + Y-H = 'X-Y' (EC 1.21.-.-) > With other, known acceptors (EC 1.21.98.-)
Comments:
- This radical AdoMet enzyme participates in the biosynthesis of chlorophyllide a in anaerobic bacteria, catalyzing the formation of an isocyclic ring.
- The same transformation is achieved in aerobic organisms by the oxygen-dependent EC 1.14.13.81.
- Some facultative phototrophic bacteria, such as Rubrivivax gelatinosus, possess both enzymes.
